A human disease entry

Genes:
  HADH (hydroxyacyl-CoA dehydrogenase)

Pathways:
  Fatty acid degradation (hsa00071)

Networks:
  beta-Oxidation in mitochondria (nt06020)

Name of this disease: 3-Hydroxyacyl-CoA dehydrogenase deficiency
KEGG disease H01364
Also called: HADH deficiency; SCHAD deficiency
Category: Inherited metabolic disorder, Mitochondrial disease

3-Hydroxyacyl-CoA dehydrogenase (HADH, SCHAD) deficiency is an autosomal recessive metabolic disorder, resulting from mutations in the HADH gene. HADH deficiency is one of the mitochondrial fatty acid oxidation disorders that has been the most recently described only in a few patients. The clinical phenotype of most patients that have been described is recurrent hypoglycemia associated with hyperinsulinism.

Parent group:
  Disorders of mitochondrial fatty-acid oxidation
  Secondary hyperammonemia
  Mitochondrial disease

Classification:
  Human diseases in ICD-11 classification > 05 Endocrine, nutritional or metabolic diseases > Metabolic disorders > Inborn errors of metabolism > 5C52  Inborn errors of lipid metabolism
  Pathway-based classification of diseases > Lipid/glycolipid metabolism > nt06020  beta-Oxidation in mitochondria

Cross-references:
  ICD-11: 5C52.01
  MeSH: C535310
  OMIM: 231530

References:
  Yang SY et al. 3-Hydroxyacyl-CoA dehydrogenase and short chain 3-hydroxyacyl-CoA dehydrogenase in human health and disease. FEBS J 272:4874-83 (2005) doi:10.1111/j.1742-4658.2005.04911.x
  Martins E et al. Short-chain 3-hydroxyacyl-CoA dehydrogenase deficiency: the clinical relevance of an early diagnosis and report of four new cases. J Inherit Metab Dis 34:835-42 (2011) doi:10.1007/s10545-011-9287-7
  Vilarinho L et al. Diagnosis of a patient with a kinetic variant of medium and short-chain 3-hydroxyacyl-CoA dehydrogenase deficiency by newborn screening. Mol Genet Metab 106:277-80 (2012) doi:10.1016/j.ymgme.2012.04.005
